L-serine + NAD(+) = 2-aminomalonate semialdehyde + NADH + H(+)
Rhea reaction RHEA:43528

Left side:
- L-serine [L-serine zwitterion]: CHEBI:33384; formula C3H7NO3, charge 0; SMILES [NH3+][C@@H](CO)C(=O)[O-]
- NAD(+) [NAD(1−)]: CHEBI:57540; formula C21H26N7O14P2, charge -1; SMILES NC(=O)c1ccc[n+]([C@@H]2O[C@H](COP(=O)([O-])OP(=O)([O-])OC[C@H]3O[C@@H](n4cnc5c(N)ncnc54)[C@H](O)[C@@H]3O)[C@@H](O)[C@H]2O)c1
Right side:
- 2-aminomalonate semialdehyde [L-3-oxoalanine zwitterion]: CHEBI:77662; formula C3H5NO3, charge 0; SMILES [NH3+][C@@H](C=O)C(=O)[O-]
- NADH [NADH(2−)]: CHEBI:57945; formula C21H27N7O14P2, charge -2; SMILES NC(=O)C1=CN([C@@H]2O[C@H](COP(=O)([O-])OP(=O)([O-])OC[C@H]3O[C@@H](n4cnc5c(N)ncnc54)[C@H](O)[C@@H]3O)[C@@H](O)[C@H]2O)C=CC1
- H(+) [hydron]: CHEBI:15378; formula H, charge 1; SMILES [H+]
Reaction SMILES (left to right): [NH3+][C@@H](CO)C(=O)[O-].NC(=O)C1=CC=C[N+]([C@@H]2O[C@H](COP(=O)([O-])OP(=O)([O-])OC[C@H]3O[C@@H](N4C=NC5=C4N=CN=C5N)[C@H](O)[C@@H]3O)[C@@H](O)[C@H]2O)=C1>>[H]C(=O)[C@H]([NH3+])C(=O)[O-].NC(=O)C1=CN([C@@H]2O[C@H](COP(=O)([O-])OP(=O)([O-])OC[C@H]3O[C@@H](N4C=NC5=C4N=CN=C5N)[C@H](O)[C@@H]3O)[C@@H](O)[C@H]2O)C=CC1.[H+]
Status: approved, chemically balanced.
Cross-references: MetaCyc RXN-16007; KEGG R10985
Comment: RHEA:43528 part of RHEA:43628

Enzymes curated in Swiss-Prot (2 proteins, 2 organisms):
- Pseudomonas aeruginosa (strain ATCC 15692 / DSM 22644 / CIP 104116 / JCM 14847 / LMG 12228 / 1C / PRS 101 / PAO1): PA0743, NAD-dependent L-serine dehydrogenase (Q9I5I6; curator inference; PMID:22128181)
- Pyrobaculum calidifontis (strain DSM 21063 / JCM 11548 / VA1): Pcal_0699, NAD-dependent L-serine dehydrogenase (A3MU08; curator inference; PMID:29353380)

Literature: PMID:22128181
